Organism: Nitrosospira multiformis (strain ATCC 25196 / NCIMB 11849 / C 71)

Sub-pathway: dUMP from dCTP (dUTP route)
Step 1 of 2: dCTP deaminase, gene dcd (Nmul_A1965), UniProt Q2Y7L1, EC 3.5.4.13
  dCTP + H2O + H(+) = dUTP + NH4(+) [RHEA:22680]
  Evidence for the pathway: by sequence model
Step 2 of 2: Deoxyuridine 5'-triphosphate nucleotidohydrolase, gene dut (Nmul_A2136), UniProt Q2Y742, EC 3.6.1.23
  dUTP + H2O = dUMP + diphosphate + H(+) [RHEA:10248]
  Cofactors: Mg(2+)
  Evidence for the pathway: by sequence model

Pathway: dUMP biosynthesis (pyrimidine metabolism) in Nitrosospira multiformis (strain ATCC 25196 / NCIMB 11849 / C 71).
